WDR37 (Homo sapiens): relations recorded in Comparative Toxicogenomics Database

WDR37 is affected by 2,3,7,8-tetrachlorodibenzodioxine [PMID 21570461, 22574217]; Aflatoxin B2 alpha [PMID 30157460]; Arsenic [PMID 25304211]; FR900359 [PMID 37730182]; Resveratrol [PMID 23557933]; acrolein [PMID 32699268, 32845096]; aflatoxin B1 [PMID 27153756, 30157460]; all-trans-retinoic acid [PMID 33167477]; alpha-pinene [PMID 32699268]; benzo[a]pyrene [PMID 27901495, 30157460]; benzo[a]pyrene diol epoxide I [PMID 19150397]; bisphenol A [PMID 31601247, 37664457]; cyclosporin A [PMID 20106945]; diallyl trisulfide [PMID 34995734]; formaldehyde [PMID 20655997]; fulvestrant [PMID 31601247]; lead(0) [PMID 19921347]; leflunomide [PMID 28988120]; ozone [PMID 32699268, 32845096, 35430440]; phenylmercury acetate [PMID 26272509]; sodium arsenite [PMID 29301061]; tebuconazole [PMID 30458266]; temozolomide [PMID 31758290]; trichostatin A [PMID 26272509]; volatile organic compound [PMID 32699268].